Organism: Rattus norvegicus
Source: PhosphoSitePlus regulatory sites

Modified sites with a known effect (1):
- R248 methylation: PLHHQAQrFRLDNLL | process: cell growth, induced | PMID 16508003

Protein: Elavl4 (ELAV like RNA binding protein 4)
Protein type: RNA-binding
UniProt: O09032
